# Tenofovir alafenamide (USAN/INN)
KEGG drug D10428

## Properties
  Formula: C21H29N6O5P
  Exact mass: 476.1937
  Mol weight: 476.47

## Efficacy
  Antiviral, Reverse transcriptase inhibitor

## Targets
  HBV reverse transcriptase

## Pathways of the targets
  Viral genome structure (ko03230)
  Viral replication (ko03240)
  Hepatitis B (ko05161)

## Metabolism
  Transporter: ABCB1, ABCG2

## Class
  Antiviral
  DG01890  Nucleoside reverse transcriptase inhibitor (NRTI)
  DG03107  Anti-HIV agent
  DG01656  HIV reverse transcriptase inhibitor
  Transporter substrate
  DG01665  ABCB1 substrate
  DG01913  ABCG2 substrate

## Classification
  Anatomical Therapeutic Chemical (ATC) classification > J ANTIINFECTIVES FOR SYSTEMIC USE > J05 ANTIVIRALS FOR SYSTEMIC USE > J05A DIRECT ACTING ANTIVIRALS > J05AF Nucleoside and nucleotide reverse transcriptase inhibitors > J05AF13 Tenofovir alafenamide
  Drug groups > Antiviral > DG01890  Nucleoside reverse transcriptase inhibitor (NRTI) > DG01223  Tenofovir
  Drug groups > Antiviral > DG03107  Anti-HIV agent > DG01656  HIV reverse transcriptase inhibitor > DG01223  Tenofovir
  Drug groups > Transporter substrate > DG01665  ABCB1 substrate
  Drug groups > Transporter substrate > DG01913  ABCG2 substrate
  Antimicrobials > Antivirals > Genome replication inhibitor > HBV reverse transcriptase inhibitor
  Antimicrobials abbreviations > Antivirals > Genome replication inhibitor > HBV reverse transcriptase inhibitor
  New drug approvals in Europe [br08329.html] > European public assessment reports (EPAR) authorised medicine
  Drug metabolizing enzymes and transporters [br08309.html] > Drug transporters
  Prodrugs [br08324.html]

## Comment
  Active form of prodrug: Tenofovir
  ATC code: J05AF13
  Chemical structure group: DG01223
  Product (DG01223): D01982<JP/US> D10605<JP/US>
  Product (mixture): D10755<JP/US> D10835<JP/US> D10836<JP/US> D11039<JP/US> D11382<JP/US>

## Cross-references
  CAS: 379270-37-8
  PubChem: 172232521
